CPD-17285 (cpd36738) in ModelSEED biochemistry

formula C18H31OR, charge 0; SMILES *C(=O)CCCCCCC/C=C\C/C=C/CCCCC

Synonyms: a (9Z,12E)-octadecadienoyl-containing glycerolipid; a [glycerolipid]-(9Z,12E)-octadeca-9,12-dienoate; a [glycerolipid]-(9Z,12E)-octadecadienoate; a [glycerolipid]-18:2delta9cis,12trans; a [glycerolipid]-trans-delta12 linoleate; a [glycerolipid]-trans-delta12 linoleic acid

MetaCyc CPD-17285; ChEBI 88241

Formed in:
- O2 + 2 H+ + 2 FERROCYTOCHROME-B5 + Oleoyl-groups <=> 2 H2O + 2 FERRICYTOCHROME-B5 + CPD-17285 (rxn42112, EC 1.14.19.34)
- O2 + 2 H+ + Oleoyl-groups + 2 Fe(II)-[cytochrome b5] <=> 2 H2O + CPD-17285 + 2 Fe(III)-[cytochrome b5] (rxn50748)
Consumed in:
- O2 + Donor-H2 + CPD-17285 <=> H2O + Acceptor + CPD-17286 (rxn47980)